SDHB: pathway-derived functional interactions
Reactome functional interaction network. Organism: Homo sapiens.

- SDHB is acted on by [catalysis, shared input] FXN, SDHAF4.
- SDHB is functionally linked, without direction, to [same complex, shared input] SDHA, SDHAF1, SDHAF3, SDHC, SDHD.
- SDHB is functionally linked, without direction, to [shared input] ISCA1, ISCA2, ISCU, LYRM4, NFS1.
- SDHB is inhibited by (-) [inhibition] TRAP1.